# Chromophobe Renal Cell Carcinoma
Organism: Homo sapiens
Source: DisGeNet, disease

Members (124):
- ACHE, ACY1, AHNAK, AKAP13, ALAD, ALDH1A1, ALK, ANXA4, AP5M1, APAF1, APRT, ASB15, BAP1, BCHE, BIRC5, BIRC7, BTG3, CAPG, CARD11, CASP2, CNN2, CPQ, CRABP1, CRADD, CRYAB, CSMD3, CTSB, CTSD, CUL7, DAPK1, DNHD1, EEF2, ELOC, EPAS1, ERBB2, FAAH2, FAM111B, FLCN, FLT1, FMN2, FPGT, GJB1, GRB7, GSTM1, GSTP1, GSTT1, HARS1, HNF1A, HNF1B, HSPA9
- HSPB1, HSPD1, IFNA2, IL13, IL4R, IL6, IL6R, KCNMA1, KDM5C, KEAP1, KRT32, KRT7, KRT8, L1CAM, LDHB, LMAN2L, LRP1B, LRRK2, M6PR, MET, MITF, MLLT10, MSGN1, MTOR, MUC4, NAV3, NDRG1, NF2, NLRP12, OGG1, OR4C13, PAK1, PBRM1, PDHB, PDXDC1, PEBP1, PGK1, PIDD1, PIK3CA, PNKD, POMC, PRAME, PRCC, PTEN, PTGS2, PVALB, RELA, RNF139, RPL14, RYR1
- SCARB1, SETD2, SFRP2, SHANK1, SLC2A1, SLC49A4, SLC5A3, SOD2, SPTBN4, SYNE2, TAGLN2, TET2, TFE3, TGM2, TNFSF10, TP53, TSC1, UNC5C, VHL, VMO1, YIPF3, ZNF536, ZNF765, ZNF804A